Candidate Homo sapiens genes, from OCR of the figure and alias matching: PDK1, GCK, TSC2, TSC1, FAS, DEPTOR, CPT2, FOXO1, FOXO3, CTLA4, MYC, FOXP3
Candidate Mus musculus genes, from OCR of the figure and alias matching: ras, Pdk1, Hk, Gck, Hif1a, Tsc2, Tsc1, Rictor, Fas, Deptor, Cpt2, Foxo1, Foxo3, Ctla4, Myc, Foxp3

Caption: Overview of cellular metabolism in T cells. The first step of glycolysis is the conversion of glucose into glucose-6-phosphate by hexokinases (HK) or glucokinase (GCK). During glycolysis, glucose can be shuttled away toward the pentose phosphate pathway (PPP), or stay in glycolysis resulting in its conversion into pyruvate. Pyruvate can either be converted to lactate by lactate dehydrogenase (LDH), using the nicotinamide adenine dinucleotide (NADH) produced during glycolysis, or it can be converted into acetyl-CoA and enter the tricarboxylic acid (TCA) cycle. The TCA cycle can also be fueled by acetyl-CoA produced during FAO and α-ketoglutarate following glutaminolysis. Subsequently, the TCA cycle fuels OXPHOS and FAS. NADH and reduced nicotinamide adenine dinucleotide phosphate (NADPH) are produced during the conversion of various metabolites and play an important role in proton homeostasis and ROS production via the NADP+ complex and glutathione metabolism. Although all these metabolic pathways are interlinked, cells can regulate their isolated activity and compensate for alterations in the different pathways. The PI3K-Akt-mTOR pathway plays a role in metabolic regulation through various routes. Glycolysis is stimulated via Akt and HIF-1α while fatty acid synthesis and amino acid synthesis are impacted by and impact mTORC1. The PI3K-Akt pathway also modulates FOXP3 expression, which itself impact metabolism via Myc and Akt signaling. OXPHOS, oxidative phosphorylation; FAO, fatty acid oxidation; FAS, fatty acid synthesis.
Paper: Metabolic Pathways Involved in Regulatory T Cell Functionality. Rosalie W. M. Kempkes, et al. Front Immunol. 2019;10:2839. PMC6902900, F2
Pathway figure: Overview of cellular metabolism in T cells
